Pathway figure: Modulation of host cell signaling pathways as a therapeutic approach in periodontal disease.
Paper: Modulation of host cell signaling pathways as a therapeutic approach in periodontal disease. João Antonio Chaves de SOUZA, et al. J Appl Oral Sci. 2012 Mar-Apr;20(2):128-138. PMC3894752, Figure 1
Candidate Homo sapiens genes, from OCR of the figure and alias matching: MAP2K6, MAP2K5, MAPK9, MAP2K3, MAP2K4, ATF2, MAPK8, MAPK10, JUN, ELK1, MAPK11, MAPK3, MAP2K1, MAP3K4, MAPK13, FOSL1, NR2C2, MAP2K7, MAPK1, MAPK14, MAP2K2, FOS, FOSB, JUND, BRAF, RAF1, FOSL2, MAP3K1, MAPK12, JUNB, ARAF

Caption: MAPK pathway: The three main sub-families of mitogen-activated protein kinases (MAPKs) are extracellularregulated kinases (ERK), c-Jun N-terminal activated kinases (JNK) and p38 that mediate immune cell functional responses to different extracellular stimuli through multiple receptors. The MAPK cascade consists of a series of three-tired protein kinases, a MAPK and two upstream components, MAPK kinase (MAPKK) and MAPKK kinase (MAPKKK). Activation of the MAPKs results in phosphorylation of a specific transcription factors that mediate gene transcription. Several biochemical compounds capable of inhibiting MAPKs are presented in the figure. Abbreviations: AP1, activating protein-1; ATF, activating transcription factor; ELK, Ets-like transcription factor associated kinase; MEK, MAPK/ERK Kinase; TAK, TGFb associated kinase
